EC 6.3.2.9, UDP-N-acetylmuramoyl-L-alanine---D-glutamate ligase (SABIO-RK enzyme)
Other names: UDP-N-acetylmuramoyl-L-alanine:D-glutamate ligase (ADP-forming); MurD synthetase; UDP-N-acetylmuramoyl-L-alanyl-D-glutamate synthetase; uridine diphospho-N-acetylmuramoylalanyl-D-glutamate synthetase; D-glutamate-adding enzyme; D-glutamate ligase; UDP-Mur-NAC-L-Ala:D-Glu ligase; UDP-N-acetylmuramoyl-L-alanine:glutamate ligase (ADP-forming); UDP-N-acetylmuramoylalanine---D-glutamate ligase
Class: Ligases > Forming carbon-nitrogen bonds > Acid--amino-acid ligases (peptide synthases)

Reactions measured:
- ATP + D-Glutamate + UDP-N-acetylmuramoyl-L-alanine <-> ADP + Phosphate + UDP-N-acetylmuramoyl-L-alanyl-D-glutamate